Organism: Clostridia-3
Source: RegPrecise 3
Regulator type: RNA regulatory element
Genomes: Dorea formicigenerans ATCC 27755 (9 genes); Dorea longicatena DSM 13814 (9 genes); Clostridium scindens ATCC 35704 (7 genes); Ruminococcus gnavus ATCC 29149 (6 genes); Clostridium bolteae ATCC BAA-613 (4 genes); Ruminococcus lactaris ATCC 29176 (3 genes); Bryantella formatexigens DSM 14469 (2 genes); Bacteroides pectinophilus ATCC 43243 (2 genes); Clostridium nexile DSM 1787 (9 genes); Eubacterium rectale ATCC 33656 (2 genes); Eubacterium eligens ATCC 27750 (1 genes); Roseburia intestinalis L1-82 (5 genes); Blautia hansenii DSM 20583 (4 genes); Clostridiales bacterium 1_7_47_FAA (11 genes)

Regulated gene orthologs, most conserved first:
- thiC (Thiamin biosynthesis protein ThiC): 11 of 14 genomes (DORFOR_01676, CLOSCI_03456, RUMGNA_03567, RUMLAC_00297, BRYFOR_01350, BACPEC_01112, CLONEX_00820, EUBELI_00711, ROSINTL182_02889, BLAHAN_01030, Cbac1_010100002944)
- thiD (Phosphomethylpyrimidine kinase (EC 2.7.4.7)): 9 of 14 genomes (DORFOR_02063, DORLON_02558, RUMGNA_01195, CLOBOL_02869, BACPEC_01111, CLONEX_00626, ROSINTL182_02417, BLAHAN_02470, Cbac1_010100007113)
- thiM (Hydroxyethylthiazole kinase (EC 2.7.1.50)): 7 of 14 genomes (DORFOR_02060, DORLON_02556, RUMGNA_01198, CLOBOL_04494, CLONEX_00817, EUBREC_2530, Cbac1_010100012901)
- thiE (Thiamin-phosphate pyrophosphorylase (EC 2.5.1.3)): 7 of 14 genomes (DORFOR_02061, DORLON_01205, CLOSCI_02954, RUMGNA_01197, CLONEX_00627, BLAHAN_02471, Cbac1_010100017399)
- thiW (Substrate-specific component ThiW of predicted thiazole ECF transporter): 6 of 14 genomes (DORLON_00841, CLOBOL_04495, RUMLAC_00295, CLONEX_00816, ROSINTL182_02415, Cbac1_010100012906)
- thiT (Substrate-specific component ThiT of thiamin ECF transporter): 6 of 14 genomes (CLOSCI_02958, RUMGNA_01568, BRYFOR_01324, CLONEX_00550, ROSINTL182_02990, BLAHAN_02691)
- thiS (Thiamine biosynthesis protein ThiS): 4 of 14 genomes (DORFOR_02215, DORLON_01209, CLOSCI_02950, Cbac1_010100017419)
- thiG (Thiazole biosynthesis protein ThiG): 4 of 14 genomes (DORFOR_02214, DORLON_01207, CLOSCI_02952, Cbac1_010100017409)
- thiH (Thiazole biosynthesis protein ThiH): 4 of 14 genomes (DORFOR_02213, DORLON_01206, CLOSCI_02953, Cbac1_010100017404)
- cytX (Predicted hydroxymethylpyrimidine transporter CytX): 4 of 14 genomes (DORFOR_02064, CLOBOL_02868, ROSINTL182_02416, Cbac1_010100007108)
- thiF (Sulfur carrier protein adenylyltransferase ThiF): 3 of 14 genomes (DORLON_01208, CLOSCI_02951, Cbac1_010100017414)
- COG0637 (hypothetical phosphatase/hydrolase): 1 of 14 genomes (DORFOR_02062)
- PF00702 (Haloacid dehalogenase-like hydrolase): 1 of 14 genomes (RUMGNA_01196)
- tenA (Thiaminase II (EC 3.5.99.2)): 1 of 14 genomes (CLONEX_00625)

Regulog: TPP - Clostridia-3
Biological process: Thiamine biosynthesis
Effector: Thiamine pyrophosphate
Regulator family: RF00059
